Compound: 2-Aceto-2-hydroxybutanoate
KEGG compound C00659

[Properties]
- Formula: C6H10O4
- Exact mass: 146.0579
- Mol weight: 146.14

[Cross-references]
- PubChem: 3928
- ChEBI: 982
- NIKKAJI: J641.585G
